RHEA:18005: erythrulose reductase

Enzyme classification: EC 1.1.1.162, erythrulose reductase
Equation: D-threitol + NADP(+) = D-erythrulose + NADPH + H(+)
Left side:
- D-threitol: CHEBI:48300; formula C4H10O4, charge 0; SMILES OC[C@@H](O)[C@H](O)CO
- NADP(+) [NADP(3−)]: CHEBI:58349; formula C21H25N7O17P3, charge -3; SMILES NC(=O)c1ccc[n+]([C@@H]2O[C@H](COP(=O)([O-])OP(=O)([O-])OC[C@H]3O[C@@H](n4cnc5c(N)ncnc54)[C@H](OP(=O)([O-])[O-])[C@@H]3O)[C@@H](O)[C@H]2O)c1
Right side:
- D-erythrulose: CHEBI:16023; formula C4H8O4, charge 0; SMILES O=C(CO)[C@H](O)CO
- NADPH [NADPH(4−)]: CHEBI:57783; formula C21H26N7O17P3, charge -4; SMILES NC(=O)C1=CN([C@@H]2O[C@H](COP(=O)([O-])OP(=O)([O-])OC[C@H]3O[C@@H](n4cnc5c(N)ncnc54)[C@H](OP(=O)([O-])[O-])[C@@H]3O)[C@@H](O)[C@H]2O)C=CC1
- H(+) [hydron]: CHEBI:15378; formula H, charge 1; SMILES [H+]
Reaction SMILES (left to right): OC[C@@H](O)[C@H](O)CO.NC(=O)C1=CC=C[N+]([C@@H]2O[C@H](COP(=O)([O-])OP(=O)([O-])OC[C@H]3O[C@@H](N4C=NC5=C4N=CN=C5N)[C@H](OP(=O)([O-])[O-])[C@@H]3O)[C@@H](O)[C@H]2O)=C1>>O=C(CO)[C@H](O)CO.NC(=O)C1=CN([C@@H]2O[C@H](COP(=O)([O-])OP(=O)([O-])OC[C@H]3O[C@@H](N4C=NC5=C4N=CN=C5N)[C@H](OP(=O)([O-])[O-])[C@@H]3O)[C@@H](O)[C@H]2O)C=CC1.[H+]
Status: approved, chemically balanced.
Gene Ontology function: GO:0047880 erythrulose reductase activity
Cross-references: MetaCyc RXN-17773; KEGG R08573
Specific form of: a secondary alcohol + NADP(+) = a ketone + NADPH + H(+) (RHEA:19257)

Enzymes curated in Swiss-Prot (1 proteins, 1 organisms):
- Gallus gallus (Chicken): DER, D-erythrulose reductase (Q8JIS3)

Literature: PMID:7358641, PMID:4152124
